Reaction: 1,2-Diacyl-3-O-galactosyl-sn-glycerol(18:0/16:1(9Z)) (MNXM1093371) + 2 a reduced ferredoxin [iron-sulfur] cluster (MNXM169) + O2 (MNXM735438) = 1,2-Diacyl-3-O-galactosyl-sn-glycerol(18:0/16:2(9Z,12Z)) (MNXM1093372) + 2 an oxidized ferredoxin [iron-sulfur] cluster (MNXM178) + 2 H2O (WATER)
Not balanced or not checked.

The same reaction in each source database:
- BiGG: 2 Oxidized ferredoxin + 2 H2O H2O + 1,2-Diacyl-3-O-galactosyl-sn-glycerol(18:0/16:2(9Z,12Z)) = 2 Reduced ferredoxin + 2 H+ + O2 O2 + 1,2-Diacyl-3-O-galactosyl-sn-glycerol(18:0/16:1(9Z))

Names: Delta-12 desaturase (18:0/16:2(9Z,12Z))(MGDG sn-2)

Source identifiers: BiGG MGDGD12DS_STC_HDDE_sn2_h
MetaNetX MNXR159614
